One subsystem of iECNA114_1301, a genome-scale metabolic model of Escherichia coli NA114: 2 reactions and 4 genes.
The model file names no subsystems; reactions are grouped by the subsystem or pathway that their identifiers have in BiGG, VMH, KEGG or MetaCyc, so a group may be only a fragment of its pathway.

1. Penicillin transport via outer membrane porin
   Penicillin G [extracellular space] <=> Penicillin G [periplasm]
   Genes: phoE or ECNA114_1015 or ompN or ompC

2. 6 aminopenicillanic acid transport via outer membrane porin
   6 Aminopenicillanic acid [extracellular space] <=> 6 Aminopenicillanic acid [periplasm]
   Genes: phoE or ECNA114_1015 or ompN or ompC

Subsystem: penicillin breakdown